Reaction: monoethylglycinexylidide = 3-Hydroxymonoethylglycinexylidide
Not balanced or not checked.
Compounds:
- monoethylglycinexylidide (MNXM4044; chebi:222828), C12H18N2O, charge 0, SMILES CCNCC(=O)NC1=C(C)C=CC=C1C
- 3-Hydroxymonoethylglycinexylidide (MNXM6815; chebi:80575), C12H18N2O2, charge 0, SMILES CCNCC(=O)NC1=C(C)C=CC(O)=C1C

The same reaction in each source database:
- KEGG: Monoethylglycinexylidide <=> 3-Hydroxymonoethylglycinexylidide
- ModelSEED: Monoethylglycinexylidide = 3-Hydroxymonoethylglycinexylidide

Names: R08298

Source identifiers: KEGG R08298, ModelSEED rxn11826
MetaNetX MNXR111851
